EGFRvIII-Stat5 Signaling Enhances Glioblastoma Cell Migration and Survival
EGFRvIII-Stat5 Signaling Enhances Glioblastoma Cell Migration and Survival. Alison Roos, et al. Mol Cancer Res. 2018 Jul;16(7):1185-1195. PMC6030495, F6

A schematic pathway bifurcation between EGFR and EGFRvIII, where EGFR signals through the MAPK-Stat3 pathway and EGFRvIII preferentially signals through the Src-Stat5 pathway to drive Fn14 expression and GBM migration and survival.

Automatic matches of the figure's words to Homo sapiens gene names (unchecked): EGF, EGFR, SRC, STAT3
Automatic matches of the figure's words to Mus musculus gene names (unchecked): Egf, Egfr, Src, Stat3
